Level of organisation: Cellular
Upstream events: Activation, estrogen receptor alpha; Suppression, Estrogen receptor (ER) activity
Downstream events: Expression of factors ruling proliferation, modified; Impaired, Spermatogenesis
Taxa (evidence): mammals (high), Vertebrates (moderate)
Life stages: All life stages (high)
Sex: Unspecific (high)

Name: Epigenetic modification process
Key event 2152, AOP-Wiki

Part of:
- Activation of uterine estrogen receptor-alfa leading to endometrial adenocarcinoma, via epigenetic modulation (AOP 503, as key event)
- Suppression, Estrogen receptor (ER) activity leads to Impaired, Spermatogenesis via epigenetic modifications (AOP 651, as key event)

How it works:
Epigenetic modifications are the processes that involve changes in gene expression without modifying the DNA sequence (Shaw, 2006).
The main processes are DNA methylation, histone modification, alterations of factors involved in nucleosomes assembly and remodeling, and gene regulation by non-coding RNAs (Rodríguez-Paredes & Esteller, 2011).
DNA methylation is the addition of methyl groups in a CpG dinucleotide by DNA methyltransferases (DNMTs), resulting in the regulation of the expression of that gene (Sharma et al., 2010). DNA methylation usually affects the gene promoter, leading to the inhibition of gene transcription (Lee et al., 2020). In mammals, the DNMT family includes five proteins: DNMT1, DNMT2, DNMT3A, DNMT3B, and DNMT3L (DNMT3-like) (Bestor, 2000).
The other important epigenetic process is histone modifications. Histones are proteins involved in DNA packaging into nucleosomes. The modifications on the tails of histones modify the chromatin formation, affecting gene accessibility (Greer & Shi, 2012). In particular, eukaryotic cells have 5 main families of histones, and histone H3 has an important role in the epigenetics (Shechter et al., 2007). Histones can undergo methylation, acetylation or phosphorylation (Ilango et al., 2020). Methylation of histones is carried out by histone methyltransferases and demethylation by histone demethylases. Based on the different lysine that is methylated, there could be the activation or the repression of transcription. For example, if lysine 4, 36 or 79 undergo methylation there will be as consequence the activation of transcription (Kouzarides, 2007), whereas lysines 9 or 27 methylation is linked to transcriptional repression (Raha et al., 2011). Furthermore, also the number of methyl groups is an important factor in the transcriptional effect. Lysine 9 di- and tri-methylation is associated with repression, whereas lysine 4 mono-methylation is associated with transcriptional activation (Lachner et al., 2001; Rosenfeld et al., 2009).
Modification of the acetylation status of histones is under the control of histone acetyltransferases (HATs) that carry out acetylation, which can be reverted by histone deacetylases (HDACs). Histone acetylation instead is usually associated to an increased transcription, due to the removal of positive charges and therefore the relaxion of the chromatin (euchromatin), whereas histone deacetylation is related to transcription repression, due to the formation of heterochromatin (Watson et al., 2014).
There is also emerging evidence of a crosstalk between methylated DNA regions and histone deacetylation (Lee et al., 2020). Indeed, histone deacetylases are part of a multiprotein transcription repression complex and they are associated to Sin3A and methyl-CpG binding proteins (MeCPs). MeCPs are able to bind to CpG islands which are methylated and to interact with Sin3A, that in turns interacts with histone deacetylases, leading to transcriptional repression (Bird & Wolffe, 1999, Cho et al., 2004; Song et al., 2013).
Finally, non-coding RNAs, like lncRNA, sncRNA, miRNA, siRNA and piRNA, are some of the main players in epigenetics (Rajagopal et al., 2020). They are RNA transcripts that will not be translated into proteins, but they modulate gene expression by inhibiting target mRNA transcripts or by favoring their degradation (Esteller, 2011). They are involved in the development of several diseases, including cancer (Esteller, 2011). Between them, lncRNAs are characterized by different actions, such as histone modification and transcriptional regulation (Jiang et al., 2020).

How it is measured or detected:
Histone methylation
Histone methylation can be detected directly by measuring histone methyltransferase activity/inhibition on specific histones using commercially available kits or indirectly as detection of specific histone methylation levels by western blotting with antibodies raised against specific histone modifications.
DNA methylation (Urdinguio et al, 2009)
Site-specific DNA methylation
Bisulfite genomic sequencing of multiple clones is a DNA-methylation assay that entails initial modification of DNA by sodium bisulphite, converting all unmethylated, but not methylated, cytosines to uracil, and subsequent genomic sequencing. This assay constitutes one of the gold standards for DNA-methylation analysis, but is time consuming and expensive.
Methylation-specific PCR uses bisulfite modified DNA and subsequent amplification with primers that are specific for methylated versus unmethylated DNA. This method is fast and cheap, but is not quantitative and requires previous knowledge of the DNA-methylation pattern.
MethyLight is a high-throughput quantitative methylation assay that uses fluorescence-based real-time PCR technology. This technique also uses bisulfite modified DNA.
Pyrosequencing is a DNA-sequencing method in which light is emitted as a result of an enzymatic reaction each time a nucleotide is incorporated into the growing DNA chain.
Methylation-dependent DNA sequence variation, after sodium bisulphite treatment, is treated as a single nucleotide polymorphism.
Genome-wide DNA methylation
DNA-methylation arrays involve the modified DNA being hybridisied after bisulfite treatment to previously designed arrays and each methylation data point is represented by fluorescent signals from the M (methylated) and U (unmethylated) alleles printed in the platform. The arrays are imaged using a BeadArray Reader. This technique is reliable and automatised, but is limited to the CpG sites present in the array.
Methylated DNA immunoprecipitation (methyl-DIP) involves immunoprecipitation with anti-5- methylcytosine antibodies followed by hybridisation to genomic microarrays or ultrasequencing, allowing the identification of methyl-CpG rich sequences. This method allows wide coverage of the human genome, but is expensive and requires a caerful bioinformatic analysis.
Global DNA-methylation quantification
High-performance capillary electrophoresis (HPCE) provides reliable measure of the total 5- methylcytosine DNA content starting with small amounts of sample, but requires specialised machinery.
High performance liquid chromatography (HPLC) provides a reliable measure of the total 5- methylcytosine DNA content but requires important amounts of sample and specialised machinery.
In situ DNA-methylation imaging
Immunostaining with anti-5-methylcytosine antibodies requires the use of other markers to map the stained regions and has variability depending on the antibody badge.
miRNAs and LncRNA
A broad spectrum of methods is available in miRNAs lncRNA research, ranging from computational annotation of lncRNA genes to molecular and cellular analyses of the function of individual lncRNA. Description of these methods and methodological details are provided in a series of methods and protocols published in Methods in Molecular Biology by Humana Press (2006 and 2021)
In Vivo measurements of epigenetic biomarkers
Zebrafish has been proposed as a model for gene expression assessment of epigenetic biomarkers (Torres et al. 2021). In this model, morphological abnormalities and epigenetic changes were assessed at 80 hours-post fertilization, including DNA global methylation and gene expression of both DNA and histone epigenetic modifications

Taxonomic applicability:
Epigenetic modulation is widely involved in developmental processes, differentiation, and reprogramming of stem cells, as well as a variety of human diseases. Dysregulation of epigenetic control is involved in several pathologies (Feinberg, 2007). Large amount of data accumulated in cancer epigenetics where epigenetic alterations contribute to cancer initiation and progression (Jones and Baylin, 2007; Esteller, 2008)
Life Stage: All life stages as epigenetic modifications affecting gene expression occur in all life stages.
Sex: Applies to both males and females.
Taxonomic: Epigenetic modifications occur across a vast array of taxa including bacteria, plants, and animals (Liu et al. 2025).

References:
Bestor TH. The DNA methyltransferases of mammals. Hum Mol Genet 2000; 9: 2395–402.
Bird, A. P., & Wolffe, A. P. (1999). Methylation-induced repression--belts, braces, and chromatin. Cell, 99(5), 451-454. https://doi.org/10.1016/s0092-8674(00)81532-9
Cho, K. S., Elizondo, L. I., & Boerkoel, C. F. (2004). Advances in chromatin remodeling and human disease. Current opinion in genetics & development, 14(3), 308-315. https://doi.org/10.1016/j.gde.2004.04.015
Esteller M. Epigenetics in cancer. N Engl J Med 2008; 358: 1148–59.
Esteller M. (2011). Non-coding RNAs in human disease. Nature reviews. Genetics, 12(12), 861-874. https://doi.org/10.1038/nrg3074
Feinberg AP. Phenotypic plasticity and the epigenetics of human disease. Nature 2007; 447: 433–40.
Greer, E. L., & Shi, Y. (2012). Histone methylation: a dynamic mark in health, disease and inheritance. Nature reviews. Genetics, 13(5), 343-357. https://doi.org/10.1038/nrg3173
Ilango, S., Paital, B., Jayachandran, P., Padma, P. R., & Nirmaladevi, R. (2020). Epigenetic alterations in cancer. Frontiers in bioscience (Landmark edition), 25(6), 1058-1109. https://doi.org/10.2741/4847
Jiang, W., Xia, J., Xie, S., Zou, R., Pan, S., Wang, Z. W., Assaraf, Y. G., & Zhu, X. (2020). Long non-coding RNAs as a determinant of cancer drug resistance: Towards the overcoming of chemoresistance via modulation of lncRNAs. Drug resistance updates : reviews and commentaries in antimicrobial and anticancer chemotherapy, 50, 100683. https://doi.org/10.1016/j.drup.2020.100683
Jones PA, Baylin SB. The epigenomics of cancer. Cell 2007; 128: 683–92.
Kouzarides T. (2007). Chromatin modifications and their function. Cell, 128(4), 693-705. https://doi.org/10.1016/j.cell.2007.02.005
Lachner, M., O'Carroll, D., Rea, S., Mechtler, K., & Jenuwein, T. (2001). Methylation of histone H3 lysine 9 creates a binding site for HP1 proteins. Nature, 410(6824), 116-120. https://doi.org/10.1038/35065132
Lee, H. T., Oh, S., Ro, D. H., Yoo, H., & Kwon, Y. W. (2020). The Key Role of DNA Methylation and Histone Acetylation in Epigenetics of Atherosclerosis. Journal of lipid and atherosclerosis, 9(3), 419-434. https://doi.org/10.12997/jla.2020.9.3.419
Liu X, Nisa KUI, Kong W, Lang Z, and Niu Q. 2025. DNA methylation and histone modifications: conserved, divergent, and synergistic epigenetic regulation across plants and animals. Epigenetics Insights 18: e015.
Long Non-Coding RNAs, Methods and Protocols (2021). Eds. Lin Zhang, Xiaowen Hu, Humana New York, NY, https://doi.org/10.1007/978-1-0716-1697-0
MicroRNA Protocols. Methods and Protocols (2006). Ed. Shao-Yao Ying, Humana New York, NY, doi.org/10.1385/1597451231
Raha, P., Thomas, S., & Munster, P. N. (2011). Epigenetic modulation: a novel therapeutic target for overcoming hormonal therapy resistance. Epigenomics, 3(4), 451-470. https://doi.org/10.2217/epi.11.72
Rajagopal, T., Talluri, S., Akshaya, R. L., & Dunna, N. R. (2020). HOTAIR LncRNA: A novel oncogenic propellant in human cancer. Clinica chimica acta; international journal of clinical chemistry, 503, 1-18. https://doi.org/10.1016/j.cca.2019.12.028
Rodríguez-Paredes, M., & Esteller, M. (2011). Cancer epigenetics reaches mainstream oncology. Nature medicine, 17(3), 330-339. https://doi.org/10.1038/nm.2305
Rosenfeld, J. A., Wang, Z., Schones, D. E., Zhao, K., DeSalle, R., & Zhang, M. Q. (2009). Determination of enriched histone modifications in non-genic portions of the human genome. BMC genomics, 10, 143. https://doi.org/10.1186/1471-2164-10-143
Sharma, S., Kelly, T. K., & Jones, P. A. (2010). Epigenetics in cancer. Carcinogenesis, 31(1), 27-36. https://doi.org/10.1093/carcin/bgp220
Shaw R. (2006). The epigenetics of oral cancer. International journal of oral and maxillofacial surgery, 35(2), 101-108. https://doi.org/10.1016/j.ijom.2005.06.014
Shechter, D., Dormann, H. L., Allis, C. D., & Hake, S. B. (2007). Extraction, purification and analysis of histones. Nature protocols, 2(6), 1445-1457. https://doi.org/10.1038/nprot.2007.202
Song, C. X., Szulwach, K. E., Dai, Q., Fu, Y., Mao, S. Q., Lin, L., Street, C., Li, Y., Poidevin, M., Wu, H., Gao, J., Liu, P., Li, L., Xu, G. L., Jin, P., & He, C. (2013). Genome-wide profiling of 5-formylcytosine reveals its roles in epigenetic priming. Cell, 153(3), 678-691. https://doi.org/10.1016/j.cell.2013.04.001
Torres T, Ruivo R, Santos MM. Epigenetic biomarkers as tools for chemical hazard assessment: Gene expression profiling using the model Danio rerio. Sci Total Environ. 2021 Jun 15;773:144830. doi: 10.1016/j.scitotenv.2020.144830. Epub 2021 Jan 29. PMID: 33592472.
Urdinguio RG, Sanchez-Mut JV, Esteller M. Epigenetic mechanisms in neurological diseases: genes, syndromes, and therapies. Lancet Neurol 2009; 8: 1056–72
Watson, J.D., Baker, T.A., Gann, A., Levine, M., Losik, R. (2014). Molecular biology of the gene (Seventh ed.). Boston: Pearson/CSH Press. ISBN 978-0-321-76243-6.
Italics indicate edits from John Frisch July 2026. A full list of updates can be found in the Change Log on the View History page.